An enzyme class
Reactions measured:
- S-Adenosyl-L-methionine + Nicotinate <-> S-Adenosyl-L-homocysteine + N-Methylnicotinate

EC 2.1.1.7, nicotinate N-methyltransferase (SABIO-RK enzyme)
Other names: S-adenosyl-L-methionine:nicotinate N-methyltransferase; furanocoumarin 8-methyltransferase; furanocoumarin 8-O-methyltransferase
Class: Transferases > Transferring one-carbon groups > Methyltransferases